MNXR204735: reaction in the MetaNetX namespace

Reaction: (3E,7Z)-decadienoyl-CoA (MNXM1413022) = 2,7-decadienoylcoa (MNXM1560254)
Mass and charge balanced.

The same reaction in each source database:
- VMH FAOXC102m: 3,7-decadienoylcoa => 2,7-decadienoylcoa
- VMH FAOXC102x: 3,7-decadienoylcoa => 2,7-decadienoylcoa
